Reactions recorded in ECMDB (Escherichia coli K-12 MG1655)

PE(14:0/20:0) + PG(16:0/18:0) => Ethanolamine + CL(19:0cycv8c/16:0/19:0cycv8c/18:1(9Z)) (PW_R004285)
PG(18:1(9Z)/18:1(9Z)) + PE(16:0/19:0cycw8c) => Ethanolamine + CL(16:0/18:1(9Z)/18:1(9Z)/19:0cycv8c) (PW_R004290)
5-Amino-6-(5'-phosphoribosylamino)uracil + Hydrogen ion + NADPH => 5-Amino-6-(5'-phosphoribitylamino)uracil + NADP (R03458; PMID 21988831)
PG(16:0/16:0) + PE(18:1(9Z)/19:iso) => Ethanolamine + CL(16:0/18:1(9Z)/19:0cycv8c/16:0) (PW_R004292)
PG(18:1(9Z)/18:1(9Z)) + PE(16:0/19:0cycw8c) => Ethanolamine + CL(16:0/18:1(9Z)/19:0cycv8c/18:1(9Z)) (PW_R004294)
PE(19:iso/19:0cycv8c) + PG(16:0/18:1(9Z)) => Ethanolamine + CL(16:0/18:1(9Z)/19:0cycv8c/19:0cycv8c) (PW_R004296)
PG(14:0/14:0) + PE(16:0/19:0cycw8c) => Ethanolamine + CL(16:0/19:0cycv8c/14:0/14:0) (PW_R004299)
PG(16:0/16:0) + PE(14:0/19:iso) => Ethanolamine + CL(16:0/19:0cycv8c/14:0/16:0) (PW_R004302)
PE(19:iso/19:iso) + PG(14:0/16:0) => Ethanolamine + CL(16:0/19:0cycv8c/14:0/19:0cycv8c) (PW_R004303)
PG(16:0/16:0) + PE(14:0/19:iso) => CL(16:0/19:0cycv8c/16:0/14:0) + Ethanolamine (PW_R004305)
PG(16:0/16:0) + PE(17:0/19:0) => Ethanolamine + CL(16:0/19:0cycv8c/16:0/17:0cycw7c) (PW_R004306)
PG(16:1(9Z)/16:1(9Z)) + PE(16:0/19:0cycw8c) => Ethanolamine + CL(16:0/19:0cycv8c/16:1(9Z)/16:1(9Z)) (PW_R004308)
PG(16:1(9Z)/16:0) + PE(19:iso/19:iso) => Ethanolamine + CL(16:0/19:0cycv8c/16:1(9Z)/19:0cycv8c) (PW_R004311)
2 6,7-Dimethyl-8-(1-D-ribityl)lumazine => 5-Amino-6-ribitylamino uracil + Riboflavin (R00066; PMID 21988831)
PG(16:0/16:0) + PE(17:0/19:0) => Ethanolamine + CL(16:0/19:0cycv8c/17:0cycw7c/16:0) (PW_R004312)
PE(17:0cycw7c/17:0cycw7c) + PG(16:0/19:0cycw8c) => Ethanolamine + CL(16:0/19:0cycv8c/17:0cycw7c/17:0cycw7c) (PW_R004313)
PG(16:0/17:0cycw7c) + PE(19:iso/19:iso) => Ethanolamine + CL(16:0/19:0cycv8c/17:0cycw7c/19:0cycv8c) (PW_R004315)
PG(18:1(9Z)/18:1(9Z)) + PE(16:0/19:0cycw8c) => Ethanolamine + CL(16:0/19:0cycv8c/18:1(9Z)/18:1(9Z)) (PW_R004319)
PE(17:0/16:0) + PG(16:0/16:0) => Ethanolamine + CL(19:0cycv8c/17:0cycw7c/19:0cycv8c/14:0) (PW_R004320)
PG(16:0/18:1(9Z)) + PE(19:iso/19:iso) => Ethanolamine + CL(16:0/19:0cycv8c/18:1(9Z)/19:0cycv8c) (PW_R004322)
PE(19:iso/19:iso) + PG(14:0/16:0) => Ethanolamine + CL(16:0/19:0cycv8c/19:0cycv8c/14:0) (PW_R004323)
PE(19:iso/19:iso) + PG(16:0/16:1(9Z)) => CL(16:0/19:0cycv8c/19:0cycv8c/16:1(9Z)) + Ethanolamine (PW_R004324)
PE(19:iso/19:iso) + PG(16:0/17:0cycw7c) => Ethanolamine + CL(16:0/19:0cycv8c/19:0cycv8c/17:0cycw7c) (PW_R004325)
PE(17:0/14:0) + PG(16:0/14:0) => Ethanolamine + CL(19:0cycv8c/18:1(9Z)/14:0/14:0) (PW_R004326)
Adenosine triphosphate + Thiamine monophosphate <=> ADP + Thiamine pyrophosphate (R00617; PMID 22102590, 21988831)
PE(19:iso/19:iso) + PG(16:0/18:1(9Z)) => Ethanolamine + CL(16:0/19:0cycv8c/19:0cycv8c/18:1(9Z)) (PW_R004327)
PG(14:0/14:0) + PE(16:1(9Z)/16:1(9Z)) => Ethanolamine + CL(16:1(9Z)/14:0/14:0/16:1(9Z)) (PW_R004329)
PG(14:0/14:0) + PE(16:1(9Z)/18:1(9Z)) => CL(16:1(9Z)/14:0/14:0/18:1(9Z)) + Ethanolamine (PW_R004331)
PE(16:1(9Z)/19:iso) + PG(14:0/14:0) => CL(16:1(9Z)/14:0/14:0/19:0cycv8c) + Ethanolamine (PW_R004333)
PG(14:0/14:0) + PE(16:1(9Z)/16:1(9Z)) => CL(16:1(9Z)/14:0/16:1(9Z)/14:0) + Ethanolamine (PW_R004334)
PE(17:0cycw7c/17:0cycw7c) + PG(14:0/16:1(9Z)) => Ethanolamine + CL(16:1(9Z)/14:0/17:0cycw7c/17:0cycw7c) (PW_R004336)
PG(14:0/14:0) + PE(16:1(9Z)/18:1(9Z)) => Ethanolamine + CL(16:1(9Z)/14:0/18:1(9Z)/14:0) (PW_R004341)
PG(18:1(9Z)/18:1(9Z)) + PE(14:0/16:1(9Z)) => Ethanolamine + CL(16:1(9Z)/14:0/18:1(9Z)/18:1(9Z)) (PW_R004342)
PG(14:0/14:0) + PE(16:1(9Z)/19:iso) => Ethanolamine + CL(16:1(9Z)/14:0/19:0cycv8c/14:0) (PW_R004344)
PG(14:0/16:1(9Z)) + PE(19:iso/19:iso) => Ethanolamine + CL(16:1(9Z)/14:0/19:0cycv8c/19:0cycv8c) (PW_R004346)
D-Glyceraldehyde 3-phosphate + Hydrogen ion + Pyruvic acid <=> Carbon dioxide + 1-Deoxy-D-xylulose 5-phosphate (R05636; PMID 22102590, 21988831)
PE(15:0/15:0) + PG(14:0/16:1(9Z)) => Ethanolamine + CL(16:1(9Z)/15:0cyclo/14:0/15:0cyclo) (PW_R004348)
PG(16:1(9Z)/16:1(9Z)) + PE(14:0/15:0) => Ethanolamine + CL(16:1(9Z)/15:0cyclo/14:0/16:1(9Z)) (PW_R004352)
PE(15:0/15:0) + PG(14:0/16:1(9Z)) => Ethanolamine + CL(16:1(9Z)/15:0cyclo/15:0cyclo/14:0) (PW_R004354)
PE(15:0/15:0) + PG(16:1(9Z)/17:0) => Ethanolamine + CL(16:1(9Z)/15:0cyclo/15:0cyclo/17:0cycw7c) (PW_R004356)
PE(15:0/15:0) + PG(16:1(9Z)/18:1(9Z)) => Ethanolamine + CL(16:1(9Z)/15:0cyclo/15:0cyclo/18:1(9Z)) (PW_R004359)
PE(15:0/19:iso) + PG(15:0/16:1) => Ethanolamine + CL(16:1(9Z)/15:0cyclo/15:0cyclo/19:0cycv8c) (PW_R004363)
PG(16:1(9Z)/16:1(9Z)) + PE(15:0/16:0) => Ethanolamine + CL(16:1(9Z)/15:0cyclo/16:0/16:1(9Z)) (PW_R004366)
PG(16:1(9Z)/16:1(9Z)) + PE(15:0/14:0) => Ethanolamine + CL(16:1(9Z)/15:0cyclo/16:1(9Z)/14:0) (PW_R004367)
PE(15:0/15:0) + PG(16:1(9Z)/16:1(9Z)) => Ethanolamine + CL(16:1(9Z)/15:0cyclo/16:1(9Z)/15:0cyclo) (PW_R004368)
PG(16:1(9Z)/16:1(9Z)) + PE(15:0/16:0) => Ethanolamine + CL(16:1(9Z)/15:0cyclo/16:1(9Z)/16:0) (PW_R004369)
Dimethylallylpyrophosphate + Isopentenyl pyrophosphate => Geranyl-PP + Pyrophosphate (R01658; PMID 21988831)
PE(15:0/16:1(9Z)) + PG(16:1(9Z)/16:1(9Z)) => CL(16:1(9Z)/15:0cyclo/16:1(9Z)/16:1(9Z)) + Ethanolamine (PW_R004370)
PG(16:1(9Z)/16:1(9Z)) + PE(15:0/17:0cycw7c) => Ethanolamine + CL(16:1(9Z)/15:0cyclo/16:1(9Z)/17:0cycw7c) (PW_R004371)
PG(16:1(9Z)/16:1(9Z)) + PE(15:0/18:1(9Z)) => Ethanolamine + CL(16:1(9Z)/15:0cyclo/16:1(9Z)/18:1(9Z)) (PW_R004372)
PG(16:1(9Z)/16:1(9Z)) + PE(15:0/19:iso) => Ethanolamine + CL(16:1(9Z)/15:0cyclo/16:1(9Z)/19:0cycv8c) (PW_R004373)
PE(15:0/17:0cycw7c) + PG(15:0/16:1) => Ethanolamine + CL(16:1(9Z)/15:0cyclo/17:0cycw7c/15:0cyclo) (PW_R004374)
PG(16:1(9Z)/16:1(9Z)) + PE(15:0/17:0cycw7c) => Ethanolamine + CL(16:1(9Z)/15:0cyclo/17:0cycw7c/16:1(9Z)) (PW_R004375)
PE(17:0cycw7c/17:0cycw7c) + PG(15:0/16:1) => Ethanolamine + CL(16:1(9Z)/15:0cyclo/17:0cycw7c/17:0cycw7c) (PW_R004376)
PG(16:1(9Z)/18:1(9Z)) + PE(15:0/15:0) => CL(16:1(9Z)/15:0cyclo/18:1(9Z)/15:0cyclo) + Ethanolamine (PW_R004377)
PG(16:1(9Z)/16:1(9Z)) + PE(15:0/18:1(9Z)) => CL(16:1(9Z)/15:0cyclo/18:1(9Z)/16:1(9Z)) + Ethanolamine (PW_R004379)
PG(18:1(9Z)/18:1(9Z)) + PE(15:0/16:1(9Z)) => Ethanolamine + CL(16:1(9Z)/15:0cyclo/18:1(9Z)/18:1(9Z)) (PW_R004381)
Geranyl-PP + Isopentenyl pyrophosphate + Geranyl diphosphate <=> Farnesyl pyrophosphate + Pyrophosphate (R02003; PMID 22102590, 21988831)
PE(15:0/19:iso) + PG(15:0/16:1) => Ethanolamine + CL(16:1(9Z)/15:0cyclo/19:0cycv8c/15:0cyclo) (PW_R004382)
PG(16:1(9Z)/16:1(9Z)) + PE(15:0/19:iso) => Ethanolamine + CL(16:1(9Z)/15:0cyclo/19:0cycv8c/16:1(9Z)) (PW_R004384)